# Zinc finger protein 219 (gene ZNF219, UniProt Q9P2Y4, HMDBP10930, locus 14q11)

Organism: Homo sapiens
Location: Nucleus
General function: Involved in histamine receptor activity
Specific function: May be involved in transcriptional regulation
Domains: zf-C2H2 (PF00096)

## Associated metabolites
Histamine

## Gene Ontology
Component: cell part; intracellular; integral to membrane; intrinsic to membrane; membrane part
Function: ion binding; receptor activity; transmembrane receptor activity; g-protein coupled receptor activity; g-protein coupled amine receptor activity; histamine receptor activity; signal transducer activity; cation binding; metal ion binding; binding; transition metal ion binding; zinc ion binding; molecular transducer activity; nucleic acid binding
Process: signaling; signaling pathway; cell surface receptor linked signaling pathway; g-protein coupled receptor protein signaling pathway

## References
PMID 15489334, PMID 17081983, PMID 10819330